RGS10 exerts a neuroprotective role through the PKA/c-AMP response-element (CREB) pathway in dopaminergic neuron-like cells
RGS10 exerts a neuroprotective role through the PKA/c-AMP response-element (CREB) pathway in dopaminergic neuron-like cells. Jae-Kyung Lee, et al. J Neurochem. ;122(2):333-343. PMC3435458, F7

Reciprocal interactions between RGS10 and PKA promote DA neuron survival by potentiating CREB signaling and attenuating caspase-dependent apoptotic cascades downstream of TNF receptor activation.

Automatic matches of the figure's words to Homo sapiens gene names (unchecked): TNF, TRADD, FADD, RGS10
